# phytosulfokine receptor 2
KEGG ortholog K27626
Symbol: PSKR2
EC: 2.7.11.1

[Pathways]
- Plant hormone signal transduction (map04075)

[Functional classification]
- KEGG Orthology (KO) > Brite Hierarchies > Protein families: metabolism > Protein kinases
- Enzymes > 2. Transferases > 2.7  Transferring phosphorus-containing groups > 2.7.11  Protein-serine/threonine kinases > 2.7.11.1  non-specific serine/threonine protein kinase
- Protein kinases > Serine/threonine kinases: TKL group > IRAK family

[Genes in model organisms]
- Arabidopsis thaliana (thale cress): PSKR2
- Oryza sativa japonica (Japanese rice): 4342205

[Cross-references]
- GO: 0001653
- TC: 1.A.87.2

[References]
- Amano Y et al. Tyrosine-sulfated glycopeptide involved in cellular proliferation and expansion in Arabidopsis. Proc Natl Acad Sci U S A 104:18333-8 (2007) PMID:17989228
- Stuhrwohldt N et al. Phytosulfokine peptide signaling controls pollen tube growth and funicular pollen tube guidance in Arabidopsis thaliana. Physiol Plant 153:643-53 (2015) PMID:25174442
